an N(4)-{beta-D-Gal-(1->4)-beta-D-GlcNAc-(1->2)-alpha-D-Man-(1->3)-[alpha-Neu5Ac-(2->6)-beta-D-Gal-(1->4)-beta-D-GlcNAc-(1->2)-alpha-D-Man-(1->6)]-beta-D-Man-(1->4)-beta-D-GlcNAc-(1->4)-[alpha-L-Fuc-(1->6)]-beta-D-GlcNAc}-L-asparaginyl-[protein] + CMP-N-acetyl-beta-neuraminate = an N(4)-{alpha-Neu5Ac-(2->3)-beta-D-Gal-(1->4)-beta-D-GlcNAc-(1->2)-alpha-D-Man-(1->3)-[alpha-Neu5Ac-(2->6)-beta-D-Gal-(1->4)-beta-D-GlcNAc-(1->2)-alpha-D-Man-(1->6)]-beta-D-Man-(1->4)-beta-D-GlcNAc-(1->4)-[alpha-L-Fuc-(1->6)]-beta-D-GlcNAc}-L-asparaginyl-[protein] + CMP + H(+)
Rhea reaction RHEA:85263

Left side:
- an N(4)-{beta-D-Gal-(1->4)-beta-D-GlcNAc-(1->2)-alpha-D-Man-(1->3)-[alpha-Neu5Ac-(2->6)-beta-D-Gal-(1->4)-beta-D-GlcNAc-(1->2)-alpha-D-Man-(1->6)]-beta-D-Man-(1->4)-beta-D-GlcNAc-(1->4)-[alpha-L-Fuc-(1->6)]-beta-D-GlcNAc}-L-asparaginyl-[protein]: GENERIC:20548; reactive part an N(4)-{beta-D-Gal-(1->4)-beta-D-GlcNAc-(1->2)-alpha-D-Man-(1->3)-[alpha-Neu5Ac-(2->6)-beta-D-Gal-(1->4)-beta-D-GlcNAc-(1->2)-alpha-D-Man-(1->6)]-beta-D-Man-(1->4)-beta-D-GlcNAc-(1->4)-[alpha-L-Fuc-(1->6)]-beta-D-GlcNAc}-L-Asn residue (CHEBI:234308)
- CMP-N-acetyl-beta-neuraminate [CMP-N-acetyl-β-neuraminate(2−)]: CHEBI:57812; formula C20H29N4O16P, charge -2; SMILES CC(=O)N[C@H]1[C@H]([C@H](O)[C@H](O)CO)O[C@](OP(=O)([O-])OC[C@H]2O[C@@H](n3ccc(N)nc3=O)[C@H](O)[C@@H]2O)(C(=O)[O-])C[C@@H]1O
Right side:
- an N(4)-{alpha-Neu5Ac-(2->3)-beta-D-Gal-(1->4)-beta-D-GlcNAc-(1->2)-alpha-D-Man-(1->3)-[alpha-Neu5Ac-(2->6)-beta-D-Gal-(1->4)-beta-D-GlcNAc-(1->2)-alpha-D-Man-(1->6)]-beta-D-Man-(1->4)-beta-D-GlcNAc-(1->4)-[alpha-L-Fuc-(1->6)]-beta-D-GlcNAc}-L-asparaginyl-[protein]: GENERIC:20549; reactive part an N(4)-{alpha-Neu5Ac-(2->3)-beta-D-Gal-(1->4)-beta-D-GlcNAc-(1->2)-alpha-D-Man-(1->3)-[alpha-Neu5Ac-(2->6)-beta-D-Gal-(1->4)-beta-D-GlcNAc-(1->2)-alpha-D-Man-(1->6)]-beta-D-Man-(1->4)-beta-D-GlcNAc-(1->4)-[alpha-L-Fuc-(1->6)]-beta-D-GlcNAc}-L-Asn residue (CHEBI:234309)
- CMP [cytidine 5'-monophosphate(2−)]: CHEBI:60377; formula C9H12N3O8P, charge -2; SMILES Nc1ccn([C@@H]2O[C@H](COP(=O)([O-])[O-])[C@@H](O)[C@H]2O)c(=O)n1
- H(+) [hydron]: CHEBI:15378; formula H, charge 1; SMILES [H+]
Reaction SMILES (left to right): *N[C@@H](CC(=O)N[C@@H]1O[C@H](CO[C@]2([H])O[C@@H](C)[C@@H](O)[C@@H](O)[C@@H]2O)[C@@H](O[C@@H]2O[C@H](CO)[C@@H](O[C@@H]3O[C@H](CO[C@H]4O[C@H](CO)[C@@H](O)[C@H](O)[C@@H]4O[C@@H]4O[C@H](CO)[C@@H](O[C@@H]5O[C@H](CO[C@]6(C(=O)[O-])C[C@H](O)[C@@H](NC(C)=O)[C@]([H])([C@H](O)[C@H](O)CO)O6)[C@H](O)[C@H](O)[C@H]5O)[C@H](O)[C@H]4NC(C)=O)[C@@H](O)[C@H](O[C@H]4O[C@H](CO)[C@@H](O)[C@H](O)[C@@H]4O[C@@H]4O[C@H](CO)[C@@H](O[C@@H]5O[C@H](CO)[C@H](O)[C@H](O)[C@H]5O)[C@H](O)[C@H]4NC(C)=O)[C@@H]3O)[C@H](O)[C@H]2NC(C)=O)[C@H](O)[C@H]1NC(C)=O)C(*)=O.[H][C@@]1([C@H](O)[C@H](O)CO)O[C@](OP(=O)([O-])OC[C@H]2O[C@@H](N3C=CC(N)=NC3=O)[C@H](O)[C@@H]2O)(C(=O)[O-])C[C@H](O)[C@H]1NC(C)=O>>*N[C@@H](CC(=O)N[C@@H]1O[C@H](CO[C@]2([H])O[C@@H](C)[C@@H](O)[C@@H](O)[C@@H]2O)[C@@H](O[C@@H]2O[C@H](CO)[C@@H](O[C@@H]3O[C@H](CO[C@H]4O[C@H](CO)[C@@H](O)[C@H](O)[C@@H]4O[C@@H]4O[C@H](CO)[C@@H](O[C@@H]5O[C@H](CO[C@]6(C(=O)[O-])C[C@H](O)[C@@H](NC(C)=O)[C@]([H])([C@H](O)[C@H](O)CO)O6)[C@H](O)[C@H](O)[C@H]5O)[C@H](O)[C@H]4NC(C)=O)[C@@H](O)[C@H](O[C@H]4O[C@H](CO)[C@@H](O)[C@H](O)[C@@H]4O[C@@H]4O[C@H](CO)[C@@H](O[C@@H]5O[C@H](CO)[C@H](O)[C@H](O[C@]6(C(=O)[O-])C[C@H](O)[C@@H](NC(C)=O)[C@]([H])([C@H](O)[C@H](O)CO)O6)[C@H]5O)[C@H](O)[C@H]4NC(C)=O)[C@@H]3O)[C@H](O)[C@H]2NC(C)=O)[C@H](O)[C@H]1NC(C)=O)C(*)=O.NC1=NC(=O)N([C@@H]2O[C@H](COP(=O)([O-])[O-])[C@@H](O)[C@H]2O)C=C1.[H+]
Status: approved, chemically balanced.

Enzymes curated in Swiss-Prot (1 proteins, 1 organisms):
- Homo sapiens (Human): ST3GAL4, CMP-N-acetylneuraminate-beta-galactosamide-alpha-2,3-sialyltransferase 4 (Q11206; physiological direction left-to-right; experimental; PMID:37632720)

Literature: PMID:37632720
